Sitagliptin Phosphate
Homo sapiens, Comparative Toxicogenomics Database, MeSH D000068900

Sitagliptin Phosphate binds to protein:
- DPP4 (PMID 24687332)

Sitagliptin Phosphate results in decreased activity of protein:
- DPP4 (PMID 17977724)

Effects on cell and tissue processes:
- Sitagliptin Phosphate affects the reaction [Enalapril results in decreased regulation of blood pressure], in Cardiovascular System (PMID 20679179)
- [Enalapril co-treated with Sitagliptin Phosphate] affects regulation of heart rate, in Heart (PMID 20679179)
